Organism: Homo sapiens
Assembly: Hetero 32-mer

Components:
ATP6AP2 (Renin receptor, UniProt O75787), 1 copy
ATP6V0C (V-type proton ATPase 16 kDa proteolipid subunit c, UniProt P27449), 9 copies
ATP6V1A (V-type proton ATPase catalytic subunit A, UniProt P38606), 3 copies
ATP6AP1 (V-type proton ATPase subunit S1, UniProt Q15904), 1 copy
ATP6V1F (V-type proton ATPase subunit F, UniProt Q16864), 1 copy
RNASEK (Ribonuclease kappa, UniProt Q6P5S7), 1 copy
ATP6V0B (V-type proton ATPase 21 kDa proteolipid subunit c'', UniProt Q99437), 1 copy
ATP6V0A4 (V-type proton ATPase 116 kDa subunit a 4, UniProt Q9HBG4), 1 copy
ATP6V1H (V-type proton ATPase subunit H, UniProt Q9UI12), 1 copy
ATP6V1D (V-type proton ATPase subunit D, UniProt Q9Y5K8), 1 copy
one of ATP6V0E1 (V-type proton ATPase subunit e 1, UniProt O15342), ATP6V0E2 (V-type proton ATPase subunit e 2, UniProt Q8NHE4), 1 copy
one of ATP6V1G2 (V-type proton ATPase subunit G 2, UniProt O95670), ATP6V1G3 (V-type proton ATPase subunit G 3, UniProt Q96LB4), ATP6V1G1 (V-type proton ATPase subunit G 1, UniProt O75348), 3 copies
one of ATP6V1B1 (V-type proton ATPase subunit B, kidney isoform, UniProt P15313), ATP6V1B2 (V-type proton ATPase subunit B, brain isoform, UniProt P21281), 3 copies
one of ATP6V1C1 (V-type proton ATPase subunit C 1, UniProt P21283), ATP6V1C2 (V-type proton ATPase subunit C 2, UniProt Q8NEY4), 1 copy
one of ATP6V0D2 (V-type proton ATPase subunit d 2, UniProt Q8N8Y2), ATP6V0D1 (V-type proton ATPase subunit d 1, UniProt P61421), 1 copy
one of ATP6V1E2 (V-type proton ATPase subunit E 2, UniProt Q96A05), ATP6V1E1 (V-type proton ATPase subunit E 1, UniProt P36543), 3 copies

Disease: Autosomal recessive cutis laxa, type 2 (ARCL2) [MONDO:0019573]: appears to cover a spectrum of connective tissue disorders characterized by the association of wrinkled, redundant and sagging inelastic skin with growth and developmental delay, and skeletal anomalies. The spectrum ranges from patients with classic ARCL2 (ARCL, DebrC) type) to patients with a milder form of the disease, wrinkled skin syndrome (WSS).; Early infantile epileptic encephalopathy (EIEE) (Ohtahara syndrome) [Early infantile epileptic encephalopathy]: one of the most severe forms of age-related epileptic encephalopathies, characterized by the onset of tonic spasms within the first 3 months of life that can be generalized or lateralized, independent of the sleep cycle and that can occur hundreds of times per day, leading to psychomotor impairment and death.; Immunodeficiency 47 [immunodeficiency 47]: any primary immunodeficiency disease in which the cause of the disease is a mutation in the ATP6AP1 gene.
EC: 7.1.2.2
Rhea reactions: RHEA:57720
Reactome: R-HSA-1222549
PDB structures: 6WLW
EMDB maps: EMD-21844
Evidence: biological system reconstruction evidence based on inference from background scientific knowledge used in manual assertion (ECO:0005547)
References: PMID 32001091, PMID 33065002

Complex: Vacuolar proton translocating ATPase complex, ATP6V0A4 variant
Complex Portal accession: CPX-6912
Also called: V-ATPase complex

Translocates protons across a lipid bilayer via an ATP-driven rotary mechanism, thus acidifing the lumen of its resident organelle. Membrane-bound ion transporters/proton exchangers use the pH gradient to sequester metal ions to the vacuole and other cellular organelles. The combined action of the V-ATPase and membrane transporters plays a key role in maintaining cellular homoeostasis. The ATP6V0A4 variant is trafficked to the plasma membrane, being found at the apical membrane of type A intercalated cells.

Properties: The V-ATPase complex can be functionally separated into two subcomplexes: the V1 domain is a 600-650 kDa peripheral complex involved directly in ATP hydrolysis and the integral membrane V0 domain responsible for the translocation of protons across a membrane bilayer. The membrane-embedded V0 domain is assembled in the endoplasmic reticulum and is composed of components a, c, c'', d, e, f, ATP6AP1/Ac45 and ATP6AP2/PRR (ATP6V0A1/ATP6V0A2/ATP6V0A3/ATP6V0A14, ATP6V0C, ATP6V0B, ATP6V0D1/ATP6V0D2, ATP6V0E1/ATP6V0E2, RNASEK, ATP6AP, ATP6AP2). The soluble V1 domain contains subunits A-H (ATP6V1A, ATP6V1B1, ATP6V1B2, ATP6V1C1, ATP6V1C2, ATP6V1D, ATP6V1E1, ATP6V1E2, ATP6V1E3, ATP6V1F, ATP6V1G1, ATP6V1G2, ATP6V1AG3, ATP6V1H) and consists of three catalytic AB heterodimers that form a heterohexamer, three peripheral stalks each consisting of EG heterodimers, one central rotor including subunits D and F, and the regulatory subunits C and H. Sequential ATP hydrolysis by the AB subunits produces conformational changes in the A3B3 hexamer that induce rotation of the central stalk (DFd) and the c-ring. The c, and c'' subunits that form the c-ring have conserved glutamate residues on their outer alpha-helices that are required for proton translocation. For every three ATP hydrolysis events, there is one complete rotation of the central stalk and c-ring.

Gene Ontology: plasma membrane (GO:0005886); proton-transporting V-type ATPase complex (GO:0033176); proton-transporting ATPase activity, rotational mechanism (GO:0046961); proton transmembrane transport (GO:1902600); intracellular pH reduction (GO:0051452)